fatty acid β-oxidation V (unsaturated, odd number, di-isomerase-dependent)

Organisms with evidence: Arabidopsis thaliana col, Saccharomyces cerevisiae
Source: MetaCyc

Identifier: PWY-6837
Synonyms: fatty acid β-oxidation V (unsaturated, odd number, di-isomerase-dependent)
Pathway class: Fatty Acid Degradation
Linked pathways: a (2E)-2-enoyl-CoA -> fatty acid beta-oxidation VII (yeast peroxisome); a (5Z)-alkan-5-enoyl-CoA -> fatty acid beta-oxidation VII (yeast peroxisome)
Expected taxonomic range: Opisthokonta; Viridiplantae
References: PMID 16040662, 17434787, 10455114

Summary:
This is an alternative degradation route of fatty acids with cis-double bonds on odd-number carbons, for example, oleate, that was proposed after the identification of a delta3,5-delta2,4-dienoyl-CoA isomerase from yeast [PMID 10455114]. The physiological role of the yeast DCI1 however remains unclear since yeast mutants with a deletion in DCI1 showed no deficiency in utilization of oleate [PMID 10455114]. Later, this pathway was thought to be present in Arabidopsis based on the identification of the Arabidopsis DCI1 [PMID 16040662, 17434787]. No genetics data are available for the Arabidopsis DCI1 thus its physiological role in fatty acid degradation is still unclear.

In this pathway, unsaturated fatty acids with cis-double bonds on odd-number carbons (i.e. a double bond on the 9th position in the case of oleate) are converted to cis-5-enoyl-CoA after two rounds of core beta oxidation cycle. Instead of continuing for another round of core beta-oxidation cycle which would yield cis-3-enoyl-CoA to enter fatty acid β-oxidation III (unsaturated, odd number), cis-5-enoyl-CoA once being oxidized to trans-2,cis-5-dienoyl-CoA exits the core beta oxidation. It is converted to trans-3,cis-5-dienoyl-CoA by delta3,delta2-enoyl-CoA isomerase. Trans-3,cis-5-dienoyl-CoA is then converted by the di-isomerase delta3,5-delta2,4-dienoyl-CoA isomerase to trans-2,trans-4-dienoyl-CoA. The latter is further converted to trans-3-enoyl-CoA by 2,4-dienoyl-CoA reductase. Finally, trans-3-enoyl-CoA is converted to trans-2-enoyl-CoA to reenter core beta oxidation for complete degradation.

Steps:
1. a (5Z)-alkan-5-enoyl-CoA + oxygen => a (2E,5Z)-alka-2,5-dienoyl-CoA + hydrogen peroxide (EC 1.3.3.6; RXN-12518)
   enzyme: acyl-CoA oxidase [Arabidopsis thaliana], encoded by ACX4 (At3g51840), ACX1 (At4g16760), ACX2 (At5g65110)
   enzyme: acyl-CoA oxidase [Arabidopsis thaliana], encoded by ACX3 (At1g06290); located in peroxisome
   enzyme: fatty-acyl coenzyme A oxidase [Saccharomyces cerevisiae], encoded by POX1 (YGL205W); located in peroxisome
2. a (2E,5Z)-alka-2,5-dienoyl-CoA <=> a (3E,5Z)-alka-3,5-dienoyl-CoA (EC 5.3.3.8; RXN-12519)
   enzyme: d3,d2-Enoyl-CoA Isomerase [Saccharomyces cerevisiae], encoded by ECI1 (YLR284C)
   enzyme: (3E,5Z)-dienoyl-CoA isomerase [Homo sapiens], encoded by ECI2 (O75521); located in peroxisome
3. a (3E,5Z)-alka-3,5-dienoyl-CoA => a (2E,4E)-dienoyl-CoA (EC 5.3.3.21; RXN-12520)
   enzyme: Δ3,5-Δ2,4-dienoyl-CoA isomerase [Saccharomyces cerevisiae], encoded by DCI1 (YOR180C); located in peroxisome
   enzyme: delta3,5-delta2,4-dienoyl-CoA isomerase [Arabidopsis thaliana], encoded by DCI1 (At5g43280); located in peroxisome
4. a (2E,4E)-dienoyl-CoA + NADPH + H+ => a (3E)-3-enoyl-CoA + NADP+ (EC 1.3.1.124; RXN-7911)
   enzyme: 2,4-dienoyl-CoA reductase [Saccharomyces cerevisiae], encoded by SPS19 (YNL202W)
5. a (3E)-3-enoyl-CoA <=> a (2E)-2-enoyl-CoA (EC 5.3.3.8; RXN-7836)
   enzyme: delta3, delta2-enoyl-CoA isomerase [Arabidopsis thaliana], encoded by ECI2 (At4g14430), ECI1 (At1g65520), ECI3 (At4g14440)
   enzyme: trans-enoyl-CoA isomerase, gene not recorded (protein MFP a)
   enzyme: d3,d2-Enoyl-CoA Isomerase [Saccharomyces cerevisiae], encoded by ECI1 (YLR284C)
   enzyme: enoyl-CoA isomerase [Homo sapiens], encoded by ECI2 (O75521); located in peroxisome
   enzyme: trans-enoyl-CoA isomerase [Cucumis sativus], encoded by MFP-a; located in peroxisome

Genes (11): ACX4, ACX1, ACX3, ACX2, POX1, ECI1, ECI2, DCI1, SPS19, ECI3, MFP-a
